Isoprenyl alcohol
KEGG compound C21402
Also called: 2-Methyl-3-buten-2-ol

[Reactions]
- tert-Amyl alcohol + NADPH + H+ + Oxygen <=> Isoprenyl alcohol + NADP+ + 2 H2O (R11477, EC 1.14.19.48)
